MNXR143400: Succinate dehydrogenase cytochrome b

Reaction: FADH2 (MNXM1105762) + Ubiquinone (MNXM9201) = FAD (MNXM1364149) + Ubiquinol (MNXM9199)
Not balanced or not checked.
Compounds:
- FADH2 (MNXM1105762; chebi:58307), C27H33N9O15P2, charge -2, SMILES CC1=CC2=C(C=C1C)N(C[C@H](O)[C@H](O)[C@H](O)COP(=O)([O-])OP(=O)([O-])OC[C@H]1O[C@@H](N3C=NC4=C3N=CN=C4N)[C@H](O)[C@@H]1O)C1=C(N2)C(=O)NC(=O)N1
- Ubiquinone (MNXM9201; biggM:q)
- FAD (MNXM1364149; chebi:57692), C27H33N9O15P2, charge 0, SMILES CC1=CC2=C(C=C1C)N(C[C@H](O)[C@H](O)[C@H](O)COP(=O)(O)OP(=O)(O)OC[C@H]1O[C@@H](N3C=NC4=C3N=CN=C4N)[C@H](O)[C@@H]1O)C1=NC(=O)NC(=O)C1=N2
- Ubiquinol (MNXM9199; biggM:qh2)

The same reaction in each source database:
- BiGG SUCD3 (Succinate dehydrogenase cytochrome b): Flavin adenine dinucleotide oxidized + Ubiquinol = Flavin adenine dinucleotide reduced + Ubiquinone
